4-Carboxy-2-hydroxyhexa-2,4-dienedioate (cpd02717) in ModelSEED biochemistry

formula C7H3O7, charge -3, mass 199.0; SMILES O=C([O-])/C=C(/C=C(\O)C(=O)[O-])C(=O)[O-]; InChIKey QWLUKZXOQAQUFQ-QEFWFIIXSA-K

KEGG C04451; BiGG omaenol

Formed in:
- O2 + Gallate => 2 H+ + 4-Carboxy-2-hydroxyhexa-2,4-dienedioate (rxn02533, EC 1.13.11.8)
- H2O + 2-Pyrone-4,6-dicarboxylate => H+ + 4-Carboxy-2-hydroxyhexa-2,4-dienedioate (rxn02980, EC 3.1.1.57)
- 4-Carboxy-2-oxo-3-hexenedioate <=> 4-Carboxy-2-hydroxyhexa-2,4-dienedioate (rxn03092, EC 5.3.3.10)
- 4-Oxalomesaconate <=> 4-Carboxy-2-hydroxyhexa-2,4-dienedioate (rxn07630, EC 5.3.3.10)
- 4-oxalomesaconate (keto form) <=> 4-Carboxy-2-hydroxyhexa-2,4-dienedioate (rxn12709, EC 5.3.3.10)
- H2O + 4-Carboxy-2-hydroxy-6-methoxy-6-oxohexa-2,4-dienoate => H+ + Methanol + 4-Carboxy-2-hydroxyhexa-2,4-dienedioate (rxn16133)
Consumed in:
- H2O + 4-Carboxy-2-hydroxyhexa-2,4-dienedioate <=> 4-oxalcitromalate (rxn12708, EC 4.2.1.80)